Automatic matches of the figure's words to Homo sapiens gene names (unchecked): CAT, TET1, TARDBP, SRSF2, NANOG
Automatic matches of the figure's words to Mus musculus gene names (unchecked): Cat, Tet1, Tardbp, Srsf2, Nanog

Caption: Graphical depiction of the pathway under study regulating TNBC tumor-initiating CSCs. The figure represents a convergence of findings from our previous reports (–) and results from the current study. The antioxidant catalase (CAT), which specifically targets and neutralizes H2O2, is downregulated in TNBC. This allows for upregulation of redox signaling by H2O2, driving a gene expression cascade from TET1 through TARDBP and SRSF2 to support expression of MBD2_v2 and ultimately maintain CSC self-renewal. Moreover, increasing H2O2 leads to an increase in gene expression and expansion of CSCs. Obesity raises levels of pro-inflammatory signaling factors (e.g., cytokines) that raise levels of H2O2 systemically and in breast cancer cells as further evidenced and discussed in (). This may explain the link between obesity and increased expression of the genes in this pathway.
Paper: Role of TET1 and 5hmC in an obesity-linked pathway driving cancer stem cells in triple-negative breast cancer. Bin Bao, et al. Mol Cancer Res. ;18(12):1803-1814. PMC7718329, F7
Pathway figure: TET1 and 5hmC in an obesity-linked pathway driving cancer stem cells in triple-negative breast cancer
